Developing the NOMI framework for food and nutrition security in a climate-exposed delta: qualitative evidence from the Indian Sundarbans
Developing the NOMI framework for food and nutrition security in a climate-exposed delta: qualitative evidence from the Indian Sundarbans. Namita Das, et al. Dialogues Health. 2026 Dec;9(NA). PMC13285281, F5

Livelihood and economic pathways shaping food access and diet diversity
